Pathway figure: Chemical Structure and Biosynthesis of NAD+
Paper: Location, Location, Location: Compartmentalization of NAD+ Synthesis and Functions in Mammalian Cells. Xiaolu A. Cambronne, et al. Trends Biochem Sci. ;45(10):858-873. PMC7502477, F3
Candidate Homo sapiens genes, from OCR of the figure and alias matching: NAMPT, NAPRT, QPRT

Caption: (A) Chemical structure of oxidized NAD+. NAD+ comprises two nucleotides, one containing an adenine nucleobase and the other containing nicotinamide, joined through their phosphate groups. The location of various chemical moieties contained within NAD+ are indicated: ADP-ribose (ADPR), nicotinamide (NAM), nicotinamide riboside (NR), and nicotinamide mononucleotide (NMN). (B) NAD+ is synthesized de novo in a pathway leading from tryptophan (blue), as well as in ‘salvage’ pathways: (i) the nicotinic acid (NA) (‘Preiss–Handler’) salvage pathway (yellow), (ii) the nicotinamide mononucleotide (NMN) salvage pathway (green), and (iii) the nicotinamide riboside (NR) salvage pathway (green). The abbreviations for the enzymes (gray text) and the intermediates (black plain text) are defined in .
